# ITGA9-ITGB1-ADAM1 complex
Organism: Mammalia
Source: CORUM 5.0

Subunits:
1. Adam1a
2. ITGA9
3. ITGB1